Protein: Kdm1a (lysine (K)-specific demethylase 1A)
Species: Mus musculus
Database: PhosphoSitePlus regulatory sites
Protein type: DEMETHYLASE; Demethylase; EC 1.-.-.-; Nuclear receptor co-regulator; Oxidoreductase; Transcription factor
UniProt: Q6ZQ88

Modified sites with a known effect (1):
- S112 phosphorylation: TPEGRRTsRRKRAKV | function: molecular association, regulation; intracellular localization; enzymatic activity, induced | process: transcription, induced; transcription, inhibited | other binding: DNA (induced) | PMID 24582500; 34078525
